Causal activity model. Organism: Homo sapiens.

1. protein serine/threonine kinase activity, enabled by ATR [direct assay: PMID 21705319, PMID 21777809]
   input: ATR [PMID 21705319, PMID 21777809]
   occurs in: site of DNA damage [PMID 21777809]
   part of: DNA damage checkpoint signaling [PMID 21705319, PMID 21777809]
   provides input for step 2 (TOPBP1 chromatin-protein adaptor activity) [direct assay: PMID 21705319, PMID 21777809]

2. chromatin-protein adaptor activity, enabled by TOPBP1 [direct assay: PMID 21777809]
   input: ATR-ATRIP complex [PMID 21777809]
   occurs in: site of DNA damage [PMID 21777809]
   part of: DNA damage checkpoint signaling [PMID 21777809]
   directly positively regulates (+) step 3 (ATR protein serine/threonine kinase activity) [direct assay: PMID 21777809]

3. protein serine/threonine kinase activity, enabled by ATR [direct assay: PMID 21777809]
   input: CHEK1 [PMID 21777809]
   occurs in: site of DNA damage [PMID 21777809]
   part of: DNA damage checkpoint signaling [PMID 21777809]

Gene products: ATR, CHEK1, TOPBP1

Model: ATR autophosphorylation leads to interaction with TOPBP1 and ATR activation (Human).